Tapbp: innate immunity interactions
Curated in InnateDB. Organism: Mus musculus.

- Ep300 interacts with Tapbp (physical association; Tapbp dna). chromatin immunoprecipitation assay, fibroblast, embryonic fibroblast cell line, PMID 20663889
- Tapbp interacts with E2f1 (transcriptional regulation; Tapbp dna). chromatin immunoprecipitation assay, fibroblast, embryonic fibroblast cell line, PMID 20663889
- Tapbp interacts with Irf8 (physical association; Tapbp dna). chromatin immunoprecipitation array, macrophage, ascites, PMID 21731497